Curated chemical-gene interactions, Comparative Toxicogenomics Database
Organism: Homo sapiens

The compound results in increased expression of protein:
- BAX, BCL2L11, CDKN1A, CYCS, DIABLO, PTEN (PMID 29434929)
- BAD, DDIT3, TNFRSF10B (PMID 28467689)

The compound results in decreased expression of protein:
- BCL2, MCL1 (PMID 28467689)
- CCNB1, MTOR (PMID 29434929)

The compound results in increased cleavage of protein:
- CASP3, CASP9, PARP1 (PMID 29434929)

The compound results in increased phosphorylation of protein:
- MAPK1, MAPK3, MAPK8 (PMID 28467689)

The compound results in decreased phosphorylation of protein:
- AKT1 (PMID 29434929)

The compound results in increased susceptibility to protein:
- TNFSF10 (PMID 28467689)

Interactions in context:
- the compound promotes the reaction [TNFSF10 protein results in increased cleavage of CASP3 protein] (PMID 28467689)
- the compound promotes the reaction [TNFSF10 protein results in increased cleavage of CASP8 protein] (PMID 28467689)
- DDIT3 affects the reaction [the compound results in increased susceptibility to TNFSF10 protein] (PMID 28467689)
- pyrazolanthrone inhibits the reaction [the compound results in increased expression of DDIT3 protein] (PMID 28467689)
- the compound promotes the reaction [TNFSF10 protein results in increased cleavage of PARP1 protein] (PMID 28467689)
- pyrazolanthrone inhibits the reaction [the compound results in increased expression of TNFRSF10B protein] (PMID 28467689)

Effects on cell and tissue processes:
- the compound results in increased activation of cysteine-type endopeptidase activity involved in apoptotic process, in HL-60 Cells, Mitochondria (PMID 29434929)
- the compound results in decreased cell population proliferation, in HL-60 Cells (PMID 29434929)
- the compound results in increased negative regulation of G2/M transition of mitotic cell cycle, in HL-60 Cells (PMID 29434929)
- DDIT3 affects the reaction [the compound promotes the reaction [TNFSF10 protein results in increased positive regulation of apoptotic process]], in Cell Line, Tumor (PMID 28467689)
- MCL1 protein inhibits the reaction [the compound promotes the reaction [TNFSF10 protein results in increased positive regulation of apoptotic process]], in Cell Line, Tumor (PMID 28467689)
- pyrazolanthrone inhibits the reaction [the compound promotes the reaction [TNFSF10 protein results in increased positive regulation of apoptotic process]], in Cell Line, Tumor (PMID 28467689)
- TNFRSF10B affects the reaction [the compound promotes the reaction [TNFSF10 protein results in increased positive regulation of apoptotic process]], in Cell Line, Tumor (PMID 28467689)
- the compound promotes the reaction [TNFSF10 protein results in increased positive regulation of apoptotic process], in Cell Line, Tumor (PMID 28467689)
- the compound results in increased positive regulation of apoptotic process, in HL-60 Cells, Mitochondria (PMID 29434929)
- the compound promotes the reaction [TNFSF10 protein results in increased positive regulation of cysteine-type endopeptidase activity involved in apoptotic process], in Cell Line, Tumor (PMID 28467689)
- the compound results in increased positive regulation of release of cytochrome c from mitochondria, in HL-60 Cells, Mitochondria (PMID 29434929)

Compound: vernodalol (MeSH C000602211)
